Organism: Homo sapiens
Source: CORUM
Cell line: HEK293 cells
Purification: x-ray crystallography
Reference: PMID 19793963

Subunits (2):
- GRIN1 (glutamate ionotropic receptor NMDA type subunit 1): Glutamate receptor ionotropic, NMDA 1
- GRIN2D (glutamate ionotropic receptor NMDA type subunit 2D): Glutamate receptor ionotropic, NMDA 2D

Complex: NMDA receptor complex (GRIN1, GRIN2D)
NMDA receptors comprised of different NR2 subunits exhibit strikingly unique biophysical and pharmacological properties. The extracellular amino-terminal domain (ATD) of the NR2 subunit controls pharmacological and kinetic properties of recombinant NMDA receptors, such as agonist potency, deactivation time course, open probability (P(OPEN)), and mean open/shut duration (PMID: 19793963).
Synonyms: NR1-NR2D complex
Functions: NMDA glutamate receptor activity; glutamate binding
Disease: NMDA receptors play key roles in physiological processes, such as neuronal development, synaptic plasticity, and learning, as well as in a number of pathophysiological conditions including epilepsy, ischemic damage, neurodegenerative diseases, and psychiatric disorders (PMID: 19793963).
Drugs: Both memantine and ketamine inhibit NMDARs by occupying the NMDAR's ion channel and occluding current flow. Both drugs are open channel blockers: when the channel is closed, the drugs have little or no ability to enter an unblocked channel or to unbind after blocking the channel. Both drugs exhibit voltage dependence, entering the channel more quickly, leaving the channel more slowly, and inhibiting more effectively as a cell's membrane potential is hyperpolarized (PMID: 25462293). Acamprosate displayes only a weak antagonist activity against NMDA-induced currents in HEK-293 cells expressing NR1-1a/NR2A or NR1-1a/NR2B receptors (PMID: 11369029) and produces its anti-relapse effects via calcium (PMID: 24081303). The anticonvulsant felbamate blocks N-methyl-D-asparate (NMDA) receptors with NR1A subunit, and either the NR2A, NR2B or NR2C subunits (PMID: 10690753).
